Bisdemalonylsalvianin (cpd09271) in ModelSEED biochemistry

formula C36H36O18, charge 0, mass 755.0; SMILES O=C1C=CC(=C2Oc3cc(O)cc(O[C@@H]4O[C@H](CO)[C@@H](O)[C@H](O)[C@H]4O)c3C=C2O[C@@H]2O[C@H](C[O+]=C([O-])C=Cc3ccc(O)c(O)c3)[C@@H](O)[C@H](O)[C@H]2O)C=C1; InChIKey MLLMLJXCGLXOIJ-AQAMAIGXSA-N

Synonyms: 3-({6-O-[(2E)-3-(3,4-dihydroxyphenyl)prop-2-enoyl]-beta-D-glucopyranosyl}oxy)-5-(beta-D-glucopyranosyloxy)-2-(4-hydroxyphenyl)chromenium-7-olate; Pelargonidin 3-O-(6-caffeoyl-beta-D-glucoside) 5-O-beta-D-glucoside; pelargonidin 3-O-(6-O-[(E)-caffeoyl]-beta-D-glucoside) 5-O-beta-D-glucoside; pelargonidin 3-O-(6-caffeoyl-beta-D-glucoside) 5-O-beta-D glucoside

KEGG C12640; MetaCyc CPD-7140; ChEBI 58640

Formed in:
- Pelargonidin 3-glucoside => Bisdemalonylsalvianin (rxn04613)
- UDP-glucose + Pelargonidin 3-O-(6-caffeoyl-beta-D-glucoside) => UDP + H+ + Bisdemalonylsalvianin (rxn07665, EC 2.4.1.-)
- Caffeoyl-CoA + Pelargonin <=> CoA + Bisdemalonylsalvianin (rxn07666, EC 2.3.1.-)
- Caffeoyl-CoA + pelargonidin-3,5-diglucoside <=> CoA + Bisdemalonylsalvianin (rxn24647, EC 2.3.1.-)
- pelargonidin 3-O-beta-D-caffeoylglucoside + UDP-GLUCOSE => UDP + H+ + Bisdemalonylsalvianin (rxn24648, EC 2.4.1.-)
- UDP-glucose + pelargonidin 3-O-beta-D-caffeoylglucoside => UDP + H+ + Bisdemalonylsalvianin (rxn24649, EC 2.4.1.-)
Consumed in:
- Malonyl-CoA + Bisdemalonylsalvianin <=> CoA + Monodemalonylsalvianin (rxn04614, EC 2.3.1.172)